Candidate Homo sapiens genes, from OCR of the figure and alias matching: MCAT

Caption: Figure 1. Simplified illustration of Type II fatty acid biosynthesis (FAB) in photosynthetic organisms. The synthesis of fatty acids takes place within the plastid. (A) The initial steps involve the synthesis of malonyl-CoA by the enzyme acetyl-CoA carboxylase (ACCase). (B) Malonyl-CoA is converted into malonyl-ACP by enzyme FabD, following which a series of Fab enzymes are engaged in the synthesis of saturated fatty acid chains. (C) The production of unsaturated fatty acids is catalyzed by a number of fatty acid desaturases (FADs).
Paper: Foreign gene recruitment to the fatty acid biosynthesis pathway in diatoms. Cheong Xin Chan, et al. Mob Genet Elements. 2013 Sep 1;3(5):e27313. PMC3881603, F1
Pathway figure: Foreign gene recruitment to the fatty acid biosynthesis pathway in diatoms
